UMP biosynthesis via de novo pathway in Acidothermus cellulolyticus (strain ATCC 43068 / DSM 8971 / 11B)

Class: Pyrimidine metabolism

Sub-pathway: (S)-dihydroorotate from bicarbonate
Step 2 of 3: Aspartate carbamoyltransferase catalytic subunit, gene pyrB (Acel_1301), UniProt A0LUG3, EC 2.1.3.2
  carbamoyl phosphate + L-aspartate = N-carbamoyl-L-aspartate + phosphate + H(+) [RHEA:20013]
  Evidence for the pathway: by sequence model
